A drug

[Properties]
- Formula: C13H14N2O3
- Exact mass: 246.1004
- Mol weight: 246.26

[Efficacy]
- Anticonvulsant, Sedative-hypnotic

[Pathways of the targets]
- Neuroactive ligand-receptor interaction (hsa04080)
- GABAergic synapse (hsa04727)

[Metabolism]
- Enzyme: CYP2C19

[Class]
- Neuropsychiatric agent
- DG01837  Barbiturate sedative-hypnotics
- DG01567  GABA-A receptor agonist
- DG03199  Antiepileptic agent
- DG01904  Barbiturate antiepileptic
- Metabolizing enzyme substrate
- DG01639  CYP2C19 substrate

Name of this drug: Mephobarbital (JAN/USP)
KEGG drug D00700
Also called: Methylphenobarbital (INN); Mebaral (TN)

[Classification]
- Anatomical Therapeutic Chemical (ATC) classification > N NERVOUS SYSTEM > N03 ANTIEPILEPTICS > N03A ANTIEPILEPTICS > N03AA Barbiturates and derivatives > N03AA01 Methylphenobarbital
- Drug groups > Neuropsychiatric agent > DG01837  Barbiturate sedative-hypnotics
- Drug groups > Neuropsychiatric agent > DG01567  GABA-A receptor agonist
- Drug groups > Neuropsychiatric agent > DG03199  Antiepileptic agent > DG01904  Barbiturate antiepileptic
- Drug groups > Metabolizing enzyme substrate > DG01639  CYP2C19 substrate
- Target-based classification of drugs > Ion channels > Ligand-gated ion channels > GABA (ionotropic) > GABR
- Drug metabolizing enzymes and transporters [br08309.html] > Drug metabolizing enzymes
- Narcotics and psychotropics in Japan [br08308.html] > Psychotropics by Cabinet order Article 3 (78 substances)

[Comment]
- Barbiturates
- See Phenobarbital
- Same as: C07829
- ATC code: N03AA01

[Cross-references]
- CAS: 115-38-8
- PubChem: 7847765
- ChEBI: 6758
- LigandBox: D00700
- J-GLOBAL: J2.468F
